Kluyveromyces_marxianus-GEM: Biomass formation
Organism: Kluyveromyces marxianus
9 reactions.

1. ATP maintenance (r_1905)
   ATP + H2O -> ADP + H+ + phosphate  (cytoplasm)

2. protein pseudoreaction (r_1906)
   0.22975 L-alanine + 0.17393 L-arginine + 0.22011 L-asparagine + 0.23556 L-aspartate + 0.04839 L-cysteine + 0.27297 L-glutamate + 0.16815 L-glutamine + 0.21059 L-glycine + 0.08729 L-histidine + 0.2469 L-isoleucine + 0.38053 L-leucine + 0.28639 L-lysine + 0.0849 L-methionine + 0.17148 L-phenylalanine + 0.17548 L-proline + 0.35176 L-serine + 0.22619 L-threonine + 0.04308 L-tryptophan + 0.13449 L-tyrosine + 0.24064 L-valine -> protein  (cytoplasm)

3. biomass pseudoreaction (r_1912)
   1e-06 3,5-cyclic AMP [cytoplasm] + 59.276 ATP [cytoplasm] + 0.4946 carbohydrate [cytoplasm] + 1e-06 CoA [cytoplasm] + 0.0026817 DNA [cytoplasm] + 1e-06 FAD [cytoplasm] + 1e-06 ferroheme b [mitochondrion] + 1e-06 glutathione [cytoplasm] + 59.276 H2O [cytoplasm] + 0.052356 lipid [cytoplasm] + 1e-06 NAD [cytoplasm] + 1e-06 NADP(+) [cytoplasm] + 0.39163 protein [cytoplasm] + 0.00099 riboflavin [cytoplasm] + 0.053498 RNA [cytoplasm] + 0.02 sulphate [cytoplasm] + 1e-06 THF [cytoplasm] + 1e-06 TTP [cytoplasm] -> 59.276 ADP [cytoplasm] + biomass [extracellular] + 59.305 phosphate [cytoplasm]

4. carbohydrate pseudoreaction (r_1907)
   3.0444 (1->3)-beta-D-glucan + 1.274 amylose + 0.14061 chitin + 1.5925 mannan + 0.05749 trehalose -> carbohydrate  (cytoplasm)

5. fatty acid pseudoreaction (r_1908)
   0.02 decanoate + 0.06 laurate + 0.09 linoleate + 0.1 myristate + 0.24 oleate + 0.27 palmitate + 0.17 palmitoleate + 0.05 stearate -> fatty acid  (cytoplasm)

6. lipid pseudoreaction (r_1909)
   0.05459 1-phosphatidyl-1D-myo-inositol + 0.028 ergosterol ester + 1.9461 ergosterol + 0.0071 fatty acid + 0.09931 phosphatidate + 0.01345 phosphatidyl-L-serine + 0.09931 phosphatidylcholine + 0.02403 phosphatidylethanolamine + 0.02693 triglyceride -> lipid  (cytoplasm)

7. RNA pseudoreaction (r_1910)
   0.92808 AMP + 0.58651 CMP + 0.64069 GMP + 0.78947 UMP -> RNA  (cytoplasm)

8. DNA pseudoreaction (r_1911)
   0.90955 dAMP + 0.6206 dCMP + 0.6206 dGMP + 0.90955 dTMP -> DNA  (cytoplasm)

Boundary reactions, extracellular, leaves the system: biomass.